Regulated entity: CDX2/PAX6/P300
Type: complex
Organism: Homo sapiens
Identifier: SIGNOR-C33
Members: PAX6, EP300, CDX2

Curated causal relations that act on it:
1. CDX2 (Homeobox protein CDX-2) is a component of CDX2/PAX6/P300 (complex).
  Evidence (PMID 10506141; Homo sapiens): In the present study, we investigated the interaction of cdx-2 and pax-6 with p300, a co-activator coupled to the basal transcription machinery. In transient transfection-expression experiments, we found that the transactivating effects of cdx-2 and pax-6 on the glucagon gene were greatly enhanced by the additional expression of p300.
2. EP300 (Histone acetyltransferase p300) is a component of CDX2/PAX6/P300 (complex).
  Evidence (PMID 10506141; Homo sapiens): In the present study, we investigated the interaction of cdx-2 and pax-6 with p300, a co-activator coupled to the basal transcription machinery. In transient transfection-expression experiments, we found that the transactivating effects of cdx-2 and pax-6 on the glucagon gene were greatly enhanced by the additional expression of p300.
3. PAX6 (Paired box protein Pax-6) is a component of CDX2/PAX6/P300 (complex).
  Evidence (PMID 10506141; Homo sapiens): In the present study, we investigated the interaction of cdx-2 and pax-6 with p300, a co-activator coupled to the basal transcription machinery. In transient transfection-expression experiments, we found that the transactivating effects of cdx-2 and pax-6 on the glucagon gene were greatly enhanced by the additional expression of p300.